Automatic matches of the figure's words to Homo sapiens gene names (unchecked): ERF, MDM2, MTOR, CDH1, SMAD3, ATF2

Caption: Mechanisms of Baicalein in regulating the cancer signaling pathways.
Paper: Baicalein as Promising Anticancer Agent: A Comprehensive Analysis on Molecular Mechanisms and Therapeutic Perspectives. A K M Helal Morshed, et al. Cancers (Basel). 2023 Apr;15(7). PMC10093079, F5
Pathway figure: Baicalein in regulating the cancer signaling pathways
